MNXR201412: reaction in the MetaNetX namespace

Reaction: 2-oxoglutarate + GDP-D-glycero-alpha-D-manno-heptose = GDP-D-glycero-4-keto-alpha-D-lyxo-heptose + (S)-2-hydroxyglutarate
Mass and charge balanced.

The same reaction in each source database:
- Rhea 70211: GDP-D-glycero-alpha-D-manno-heptose + 2-oxoglutarate = GDP-D-glycero-4-keto-alpha-D-lyxo-heptose + (S)-2-hydroxyglutarate
